NCOA3 (Homo sapiens): relations recorded in PhosphoSitePlus

NCOA3 has its phosphorylation controlled by ABL1 [PMID 18765637]; CDK1 [PMID 15383283, 16760465, 16964243, 18669648, 18922467, 19413330 and 17 more]; CHUK [PMID 15302935, 15383283, 15808510, 16964243, 17157789, 18669648 and 31 more]; CSNK1D [PMID 19339517]; CSNK1E [PMID 18922467, 21577200]; DYRK3 [PMID 18669648, 23186163, 23312004, 23749302, 23911959, 24670416 and 5 more]; GSK3A [PMID 15383283, 16760465, 17574025, 18922467, 26833126, 33542078]; MAPK14 [PMID 15383283, 16456540, 16760465, 16964243, 17574025, 18669648 and 18 more]; MAPK6 [PMID 15302935, 15383283, 15808510, 16964243, 17157789, 18162290 and 35 more]; MAPK8 [PMID 15383283, 16760465, 16964243, 17574025, 18669648, 18922467 and 17 more]; NLK [PMID 15302935, 15383283, 15808510, 16760465, 16964243, 17157789 and 35 more]; PRKACA [PMID 15302935, 15383283, 15808510, 16964243, 17157789, 18669648 and 31 more]; PRKCZ [PMID 18313384, 23186163, 24275569, 27251275, 31975428]; UHMK1 [PMID 18313384, 31975428].